Reaction: S-Adenosyl-L-methionine + G(5')pppR-RNA <-> S-Adenosyl-L-homocysteine + m7G(5')pppR-RNA (SABIO-RK)